GAB3: pathway-derived functional interactions
Reactome functional interaction network. Organism: Homo sapiens.

GAB3 acts on [catalysis] AKT1, AKT2, AKT3, PRKCE, PRKCG, PRKCI, PRKCQ, PRKD1, PRKD2, PRKD3.
GAB3 is functionally linked, without direction, to [same complex, shared input] CBL, CSF1, CSF1R, ERBB2, ERBB4, FYN, GAB2, GRAP2, GRB2, HCK, IL34, INPP5D, INPPL1, LYN, PIK3CA, PIK3CB, PIK3CD, PIK3R1, PLCG1, PLCG2, PTPN11, RASA1, RASAL2, SHC1, SHC3, SOS1, SOS2, SRC, STAT1, STAT3, STAT4, STAT5A, STAT5B, STAT6, THOC5, YES1.